Organism: Homo sapiens
Source: CollecTRI2
Regulator class: other regulator or complex
Content: signed links from curated resources and from text mining of abstracts (ExTRI2); counts in brackets are statements of an increase or a decrease

Activated targets (1):
- LAPTM5 (lysosomal protein transmembrane 5): GOA; PMID 22949502

Regulator: BLNK (B cell linker)
